Organism: Homo sapiens
Category: Metabolite Pathway / Metabolic

Description:
Bithionol is a drug that is not metabolized by the human body as determined by current research and biotransformer analysis. Bithionol passes through the liver and is then excreted from the body mainly through the kidney.

Proteins:
Solute carrier organic anion transporter family member 1B1 (SLCO1B1, Q9Y6L6)

Compounds and other labels in the diagram:
Liver

References:
PMID 29126136, PMID 10358072, PMID 10601278, PMID 10644574

Pathway: Bithionol Drug Metabolism (SMP0130742, PW132410)